Death receptor signaling in the heart: cell survival, apoptosis, and necroptosis
Death receptor signaling in the heart: cell survival, apoptosis, and necroptosis. Dulguun Amgalan, et al. Circulation. ;136(8):743-746. PMC5657500, F1

A. Overview. Both apoptosis and necrosis can be initiated through death receptor and mitochondrial pathways. Regardless of pathway, the defining molecular event in apoptosis is activation of caspases, which are a class of cysteine proteases. Caspase activation takes place in complex IIa and complex IIb in the death receptor pathway (see panel B) and the apoptosome in the mitochondrial pathway. Apoptosome assembly is triggered by cytochrome c, which is released through permeabilization of the outer mitochondrial membrane. The defining events in necrosis involve activation of receptor interacting proteins 1 and 3 (RIP1 and RIP3), which are kinases, in the death receptor pathway, and opening of the inner mitochondrial membrane permeability transition pore (PTP) in the mitochondrial pathway.B. Death receptor signaling. The binding of TNF-α to TNFR1 stimulates the assembly of Complex I, which signals cell survival. This complex includes the adaptor protein TRADD, the kinase referred to as receptor interacting protein 1 (RIP1), and several E3-ubiquitin ligases. The addition of amino to carboxyl-linked ubiquitin chains onto RIP1 by linear ubiquitin chain assembly complex (LUBAC) provides a platform for the activation of the transcription factor NF-κB. The attachment of lysine 63-linked ubiquitin chains to RIP1 by cellular inhibitor of apoptosis proteins 1 and 2 (cIAP1 and 2) and TRAF2 provides a platform for the activation of TAK1, which in turn activates NF-κB and mitogen-activated protein kinases (MAPKs). TAK1 may also be activated more directly through TRAF2-mediated ubiquitylation. De-ubiquitylation of RIP1 leads to disassembly of Complex I and formation several cytoplasmic complexes. Complex IIa includes TRADD, Fas-associated death domain (FADD), and procaspase-8 - the result being caspase activation and apoptosis. Complex IIb (the “ripoptosome”), involving RIP1, FADD, and procaspase-8, also induces apoptosis but through RIP1 phosphorylation. In addition, caspase-8 activation inhibits necroptosis by cleaving RIP1 and RIP3. If caspase-8 is inhibited, however, Complex IIc (the “necrosome”) may form, which signals necroptosis through the phosphorylation and interaction of RIP1 and RIP3. Events that mediate necroptosis downstream of RIP3 include: (a) phosphorylation and recruitment of MLKL, which oligomermizes to cause plasma membrane dysfunction; (b) activation of metabolic enzymes that generate oxidative stress; and (c) activation of Ca2+-calmodulin-dependent protein kinase II-delta (CaMKII-δ) leading to opening of the inner mitochondrial membrane permeability transition pore.

Text mining of the figure suggests these Homo sapiens genes: TRADD, TRAF2, FADD, CASP9, MLKL, CASP3, BAX
